Candidate Homo sapiens genes, from OCR of the figure and alias matching: AN, SOST, RUNX2, MMP9, MMP2

Caption: Roles of transforming growth factor β (TGF-β) and bone morphogenetic protein (BMP) signaling in bone homeostasis. Bone homeostasis is maintained through continuous cycles of bone resorption by osteoclasts and new bone formation by osteoblasts and osteocytes. Both TGF-β and BMP signaling participate in regulating this process. TGF-β can act as a chemoattractant and recruit both preosteoblast and preosteoclasts to areas of bone remodeling and also promotes proliferation, differentiation, and survival of osteoclasts. At low doses, TGF-β increases secretion of RANKL (receptor activator of NF-κB ligand) and suppresses expression of the inhibitor OPG (osteoprotegerin), thus promoting osteoclastogenesis by activating RANK signaling in preosteoclasts. At high doses, it suppresses RANKL and increases OPG expression and thus inhibits osteoclastogenesis. This biphasic effect limits excessive bone degradation in the presence of high levels of active TGF-β derived from conversion of latent TGF-β by proteases and acid secreted by osteoclasts during bone degradation. BMP signaling suppresses osteoclast differentiation by increasing expression of OPG in osteoblasts. It can, however, also promote bone resorption by increasing the expression of sclerostin (SOST), an inhibitor of Wnt signaling which is a pathway that normally promotes osteoblastogenesis and bone formation. M-CSF, Macrophage-colony stimulating factor.
Paper: TGF-β Family Signaling in Connective Tissue and Skeletal Diseases. Elena Gallo MacFarlane, et al. Cold Spring Harb Perspect Biol. 2017 Nov;9(11):a022269. PMC5666637, F5
Pathway figure: Transforming growth factor B (TGFB) and bone morphogenetic protein (BMP) signaling in bone homeostasis
